ramiprilat
Rattus norvegicus, Comparative Toxicogenomics Database, MeSH C052549

Ramiprilat results in decreased degradation of protein:
- Kng1 (PMID 2535056)
